Class: G protein-coupled receptor

Ligands:
- Endogenous: PTHrP-(1-36) [PTHLH] (agonist, full agonist; pIC50 6.5; human; PMID 8702701)
- Endogenous: TIP39 [PTH2|PTH2] (antagonist; pIC50 6.6-7.2; human; PMID 11159842, 10854439)
- Approved drug: abaloparatide (agonist, selective; human; PMID 24078470)
- Approved drug: teriparatide (agonist, full agonist; pIC50 8.1-8.7; rat; PMID 7896796)
- Approved drug: teriparatide (agonist, full agonist; pIC50 7.4; human; PMID 8702701)
- PCO371 (agonist; pEC50 5.4; human; PMID 32022560)
- PTH-(1-34) (rat) (agonist, full agonist; pIC50 7.1-7.2; human; PMID 10537121)
- PTHrP-(1-20)/TIP-(23-39) (human) (agonist, full agonist; pIC50 7.5-8.0; human; PMID 11159842)
- PTHrP-(1-21)/PTH-(22-34) (human) (agonist, full agonist; pIC50 7.7; human; PMID 8702701)
- PTHrP-(1-34) (human) [PTHLH] (agonist, full agonist, selective; pIC50 7.8-8.1; rat; PMID 7896796)
- [125I][Nle8,21,Tyr34]PTH-(1-34)-NH2 (rat) (agonist, full agonist; pKd 8.0; human; PMID 9360953)
- [Ala1,12,Aib3,Gln10,hArg11,Trp14,Arg19]PTH-(1-21)-NH2 (human) (agonist, full agonist; pIC50 7.1; human; PMID 18946036)
- [Ala1,12,Aib3,Gln10,hArg11,Trp14,Arg19]PTH-(1-28)-NH2 (human) (agonist, full agonist; pIC50 8.6; human; PMID 18946036)
- [Ala1,12,Aib3,Gln10,hArg11,Trp14,Arg19]PTH-(1-34)-NH2 (agonist, full agonist; pIC50 8.7; human; PMID 18946036)
- [Ala1,12,Aib3,Gln10,hArg11,Trp14]PTH-(1-14)-NH2 (agonist, full agonist; pIC50 4.5; human; PMID 18946036)
- [Arg19]PTH-(1-34) (human) (agonist, full agonist; pIC50 8.6; rat; PMID 7896796)
- [His5,Arg19]PTH-(1-34) (human) (agonist, full agonist; pIC50 6.4; rat; PMID 7896796)
- [His5]PTH-(1-34) (human) (agonist, full agonist; pIC50 5.1; rat; PMID 7896796)
- [His5]PTH-(1-34) (human) (agonist, full agonist; pIC50 5.3; human; PMID 8702701)
- [Ile5,Glu19,Val21]PTHrP-(1-34) (human) (agonist, full agonist; pIC50 7.4; rat; PMID 7896796)
- [Ile5,Glu19]PTHrP-(1-34) (human) (agonist, full agonist; pIC50 8.0; rat; PMID 7896796)
- [Ile5,Trp23,Tyr36]PTHrP-(1-36)-NH2 (human) (agonist, full agonist; pIC50 7.5; human; PMID 9360953)
- [Ile5,Trp23]PTHrP-(1-36) (human) (agonist, full agonist; pIC50 7.4-7.8; human; PMID 8702701, 10537121)
- [Ile5,Trp23]PTHrP-(2-36) (human) (agonist, full agonist; pIC50 7.6; human; PMID 10537121)
- [Ile5,Trp23]PTHrP-(3-36) (human) (agonist, full agonist; pIC50 7.8; human; PMID 10537121)
- [Ile5,Trp23]PTHrP-(4-36) (human) (agonist, full agonist; pIC50 7.4; human; PMID 10537121)
- [Ile5,Val21]PTHrP-(1-34) (human) (agonist, full agonist; pIC50 7.8; rat; PMID 7896796)
- [Ile5]PTHrP-(1-34) (human) (agonist, full agonist; pIC50 8.4; rat; PMID 7896796)
- [Ile5]PTHrP-(1-36) (human) (agonist, full agonist; pIC50 7.4; human; PMID 8702701)
- [Nle8,18,Tyr34]PTH-(1-34)-NH2 (bovine) (agonist, full agonist; pIC50 8.1; rat; PMID 8662729)
- [Nle8,18,Tyr34]PTH-(3-34)-NH2 (bovine) (agonist, full agonist; pIC50 8.0; rat; PMID 8662729)
- [Phe23]PTH-(1-34) (human) (agonist, full agonist; pIC50 7.0; human; PMID 8702701)
- [Trp23,Tyr36]PTHrP-(1-36)-NH2 (human) (agonist, full agonist; pIC50 7.0; human; PMID 9360953)
- [Trp23]PTHrP-(1-36) (human) (agonist, full agonist; pIC50 7.3; human; PMID 8702701)
- [Tyr34]PTH-(1-34) (human) (agonist, full agonist; pIC50 8.1-8.5; human; PMID 11159842)
- [Tyr34]PTH-(1-34)-NH2 (human) (agonist, full agonist; pIC50 8.2; rat; PMID 8662729)
- [Tyr34]PTH-(3-34)-NH2 (human) (agonist, full agonist; pIC50 7.8; rat; PMID 8662729)
- [Tyr36]-PTHrP-(1-36) amide (human) (agonist, full agonist; pIC50 7.1-7.4; human; PMID 11159842)
- eneboparatide (agonist; pIC50 8.8; human; PMID 26865415)
- eneboparatide (agonist; pIC50 10.0; human; PMID 26865415)
- DS69910557 (antagonist; pIC50 7.1; human; PMID 35487102)
- PTHrP-(7-34) (human, rat, mouse) (antagonist; pIC50 7.2; human; PMID 11046116)
- TIP39-(3-39) (human/bovine) (antagonist; pIC50 7.0-7.2; human; PMID 11159842)
- TIP39-(7-39) (human/bovine) (antagonist, selective; pIC50 8.2; human; PMID 11046116)
- TIP39-(9-39) (human/bovine) (antagonist; pIC50 7.4; human; PMID 11159842)
- [D-Trp12,Tyr34]PTH-(7-34) (bovine) (antagonist; pIC50 7.4; human; PMID 11046116)
- [Ile5,Trp23]PTHrP-(5-36) (antagonist; pIC50 7.0; human; PMID 10537121)
- mPT1_084 (antagonist; pIC50 9.4; human)

Rank order of potency: PTH = PTHrP (Bovine)
Rank order of potency: PTH = PTHrP (Human)
Rank order of potency: PTH = PTHrP (Mouse)
Rank order of potency: PTH = PTHrP (Rat)

Target: PTH1 receptor
Family: Parathyroid hormone receptors
Genes: human PTH1R; mouse Pth1r; rat Pth1r